Slc7a12 (MGI:MGI:2156159)
GO-CAM causal activity model. Organism: Mus musculus.

Annotated activities:
- Slc7a12 has amino acid transmembrane transporter activity [direct assay: PMID 11591708]
- Slc7a12 acts causally upstream of or within amino acid transport [direct assay: PMID 11591708]
Other statements:
- Slc7a12 (located in cytoplasm) [direct assay: PMID 11591708]
- Slc7a12 (located in plasma membrane) [direct assay: PMID 11591708]